FAK functions in cancer stem cells
Targeting FAK in human cancer: from finding to first clinical trials. Vita M Golubovskaya. Front Biosci (Landmark Ed). ;19:687-706. PMC3952878, Figure 4

FAK functions in cancer stem cells. Cancer stem cells are able to self-renew, differentiate/ redifferentiate, and promote tumor growth. FAK signaling is linked with WNT, TGF-beta, Integrin and Hedgehog pathways. Activation of WNT pathway causes activation of FAK and downstream PI3K, AKT and mTOR pathways. In reverse, FAK regulates WNT pathway. WNT binding to Frizzled and LRP5/6, activation of Dsh, blocking of the beta-catenin destruction APC-Axin-GSK-3β complex, nuclear translocation of beta-catenin, binding to TCF factors activates of transcription of target genes. Sonic Hedgehog and Notch pathways activate FAK signaling. In the absence of inhibiting signals from TGF beta RII integrin-FAK-AKT pathways activate cancer stem cell functions. Cancer stem cells are regulated by many transcription factors (shown by blue color) and contain different cell surface specific markers (CD44 is shown). FAK transcription is up-regulated by transcription factor Nanog, which plays a significant role in cancer stem cell maintenance. The p53 transcription factor blocks FAK transcription, and blocks Nanog and inhibits cancer stem cell functions. Transcription factor Oct-4 up-regulates FAK.

Text mining of the figure suggests these Homo sapiens genes: LRP6, LRP5, SHH, CD44, APC, GSK3B, CTNNB1, MTOR, NANOG, SOX2, MYC
